Possible Homo sapiens genes, matched automatically to the figure's text: TLR4, CD14, SIGIRR, MAL, SOCS1, MYD88, TOLLIP, IRAK2, TRAF6, TAB2, TAB3, JUN, FOS
Possible Mus musculus genes, matched automatically to the figure's text: Tlr4, Cd14, Sigirr, Mal, Socs1, Myd88, Tollip, Irak2, Traf6, Tab2, Tab3, Jun, Fos

Caption: Toll-like receptor-4 signaling pathway.
Paper: Modulation of Intestinal TLR4-Inflammatory Signaling Pathways by Probiotic Microorganisms: Lessons Learned from Lactobacillus jensenii TL2937. Julio Villena, et al. Front Immunol. 2013;4:512. PMC3890654, F1
Pathway figure: Toll-like receptor-4 signaling pathway
